Lipids PhosphatidylcholineMetabolism in Plasmodium falciparum
Subsystem of Plata2010_P_falciparum_iTH366 (BioModels MODEL1007060000), a genome-scale metabolic model of Plasmodium falciparum. It holds 91 reactions and 12 genes.

1. phosphoethanolamine_N-methyltransferase, EC 2.1.1.103
   Ethanolamine phosphate + 3 S Adenosylmethioninamine <=> Choline phosphate + 3 S Adenosyl L homocysteine  (cytosol)

2. choline-phosphate_cytidylyltransferase, EC 2.7.7.15
   Choline phosphate + CTP_C9H12N3O14P3 + H_H => CDPcholine_C14H25N4O11P2 + Diphosphate_HO7P2  (cytosol)
   Genes: MAL13P1_86

3. diacylglycerol_cholinephosphotransferase, EC 2.7.8.2
   0.01 diacylglycerol + CDPcholine_C14H25N4O11P2 => CMP_C9H12N3O8P + H_H + 0.01 Phosphatidylcholine_C4040H7844N100O800P100  (cytosol)
   Genes: PFF1375c

4. glycerophosphodiester_phosphodiesterase, EC 3.1.4.46
   sn Glycero 3 phosphocholine + H2O_H2O => Choline_C5H14NO + Glycerol 3 phosphate + H_H  (cytosol)
   Genes: PF14_0060

5. choline_kinase, EC 2.7.1.32
   ATP_C10H12N5O13P3 + Choline_C5H14NO => ADP_C10H12N5O10P2 + Choline phosphate + H_H  (cytosol)
   Genes: PF14_0020

6. glycerophosphodiester_phosphodiesterase, EC 3.1.4.46
   sn Glycero 3 phosphocholine + H2O_H2O => Choline_C5H14NO + Glycerol 3 phosphate + H_H  (cytosol)
   Genes: PF14_0060

7. glycerophosphodiester_phosphodiesterase, EC 3.1.4.46
   Glycerophosphoserine_C6H13NO8P + H2O_H2O => Glycerol 3 phosphate + H_H + L Serine  (cytosol)
   Genes: PF14_0060

8. glycerophosphodiester_phosphodiesterase, EC 3.1.4.46
   Glycerophosphoserine_C6H13NO8P + H2O_H2O => Glycerol 3 phosphate + H_H + L Serine  (cytosol)
   Genes: PF14_0060

9. glycerophosphodiester_phosphodiesterase, EC 3.1.4.46
   sn Glycero 3 phospho 1 inositol + H2O_H2O => Glycerol 3 phosphate + H_H + myo Inositol  (cytosol)
   Genes: PF14_0060

10. glycerophosphodiester_phosphodiesterase, EC 3.1.4.46
   sn Glycero 3 phospho 1 inositol + H2O_H2O => Glycerol 3 phosphate + H_H + myo Inositol  (cytosol)
   Genes: PF14_0060

11. lysophospholipase, EC 3.1.1.5
   2 dodecanoyl sn glycerol 3 phosphate + H2O_H2O => Dodecanoate n C120 + Glycerol 3 phosphate + 2 H_H  (cytosol)
   Genes: (PF07_0005) or (PF07_0040) or (PF10_0379) or (PF14_0017) or (PF14_0737) or (PF14_0738)

12. lysophospholipase, EC 3.1.1.5
   2 tetradecanoyl sn glycerol 3 phosphate + H2O_H2O => Glycerol 3 phosphate + 2 H_H + tetradecanoate n C140  (cytosol)
   Genes: (PF07_0005) or (PF07_0040) or (PF10_0379) or (PF14_0017) or (PF14_0737) or (PF14_0738)

13. lysophospholipase, EC 3.1.1.5
   2 tetradec 7 enoyl sn glycerol 3 phosphate + H2O_H2O => Glycerol 3 phosphate + 2 H_H + tetradecenoate n C141  (cytosol)
   Genes: (PF07_0005) or (PF07_0040) or (PF10_0379) or (PF14_0017) or (PF14_0737) or (PF14_0738)

14. lysophospholipase, EC 3.1.1.5
   2 hexadecanoyl sn glycerol 3 phosphate + H2O_H2O => Glycerol 3 phosphate + 2 H_H + Hexadecanoate n C160  (cytosol)
   Genes: (PF07_0005) or (PF07_0040) or (PF10_0379) or (PF14_0017) or (PF14_0737) or (PF14_0738)

15. lysophospholipase, EC 3.1.1.5
   2 hexadec 9 enoyl sn glycerol 3 phosphate + H2O_H2O => Glycerol 3 phosphate + 2 H_H + Hexadecenoate n C161  (cytosol)
   Genes: (PF07_0005) or (PF07_0040) or (PF10_0379) or (PF14_0017) or (PF14_0737) or (PF14_0738)

16. lysophospholipase, EC 3.1.1.5
   2 octadecanoyl sn glycerol 3 phosphate + H2O_H2O => Glycerol 3 phosphate + 2 H_H + octadecanoate n C180  (cytosol)
   Genes: (PF07_0005) or (PF07_0040) or (PF10_0379) or (PF14_0017) or (PF14_0737) or (PF14_0738)

17. lysophospholipase, EC 3.1.1.5
   2 octadec 11 enoyl sn glycerol 3 phosphate + H2O_H2O => Glycerol 3 phosphate + 2 H_H + octadecenoate n C181  (cytosol)
   Genes: (PF07_0005) or (PF07_0040) or (PF10_0379) or (PF14_0017) or (PF14_0737) or (PF14_0738)

18. lysophospholipase, EC 3.1.1.5
   2 Acyl sn glycero 3 phosphoethanolamine n C120 + H2O_H2O => Dodecanoate n C120 + sn Glycero 3 phosphoethanolamine + H_H  (cytosol)
   Genes: (PF07_0005) or (PF07_0040) or (PF10_0379) or (PF14_0017) or (PF14_0737) or (PF14_0738)

19. glycerophosphodiester_phosphodiesterase, EC 3.1.4.46
   sn Glycero 3 phosphoethanolamine + H2O_H2O => Ethanolamine_C2H8NO + Glycerol 3 phosphate + H_H  (cytosol)
   Genes: PF14_0060

20. glycerophosphodiester_phosphodiesterase, EC 3.1.4.46
   sn Glycero 3 phosphoethanolamine + H2O_H2O => Ethanolamine_C2H8NO + Glycerol 3 phosphate + H_H  (cytosol)
   Genes: PF14_0060

21. lysophospholipase, EC 3.1.1.5
   2 Acyl sn glycero 3 phosphoethanolamine n C140 + H2O_H2O => sn Glycero 3 phosphoethanolamine + H_H + tetradecanoate n C140  (cytosol)
   Genes: (PF07_0005) or (PF07_0040) or (PF10_0379) or (PF14_0017) or (PF14_0737) or (PF14_0738)

22. lysophospholipase, EC 3.1.1.5
   2 Acyl sn glycero 3 phosphoethanolamine n C141 + H2O_H2O => sn Glycero 3 phosphoethanolamine + H_H + tetradecenoate n C141  (cytosol)
   Genes: (PF07_0005) or (PF07_0040) or (PF10_0379) or (PF14_0017) or (PF14_0737) or (PF14_0738)

23. lysophospholipase, EC 3.1.1.5
   2 Acyl sn glycero 3 phosphoethanolamine n C160 + H2O_H2O => sn Glycero 3 phosphoethanolamine + H_H + Hexadecanoate n C160  (cytosol)
   Genes: (PF07_0005) or (PF07_0040) or (PF10_0379) or (PF14_0017) or (PF14_0737) or (PF14_0738)

24. lysophospholipase, EC 3.1.1.5
   2 Acyl sn glycero 3 phosphoethanolamine n C161 + H2O_H2O => sn Glycero 3 phosphoethanolamine + H_H + Hexadecenoate n C161  (cytosol)
   Genes: (PF07_0005) or (PF07_0040) or (PF10_0379) or (PF14_0017) or (PF14_0737) or (PF14_0738)

25. lysophospholipase, EC 3.1.1.5
   2 Acyl sn glycero 3 phosphoethanolamine n C180 + H2O_H2O => sn Glycero 3 phosphoethanolamine + H_H + octadecanoate n C180  (cytosol)
   Genes: (PF07_0005) or (PF07_0040) or (PF10_0379) or (PF14_0017) or (PF14_0737) or (PF14_0738)

26. lysophospholipase, EC 3.1.1.5
   2 Acyl sn glycero 3 phosphoethanolamine n C181 + H2O_H2O => sn Glycero 3 phosphoethanolamine + H_H + octadecenoate n C181  (cytosol)
   Genes: (PF07_0005) or (PF07_0040) or (PF10_0379) or (PF14_0017) or (PF14_0737) or (PF14_0738)

27. lysophospholipase, EC 3.1.1.5
   2 Acyl sn glycero 3 phosphoglycerol n C120 + H2O_H2O => Dodecanoate n C120 + Glycerophosphoglycerol_C6H14O8P + H_H  (cytosol)
   Genes: (PF07_0005) or (PF07_0040) or (PF10_0379) or (PF14_0017) or (PF14_0737) or (PF14_0738)

28. glycerophosphodiester_phosphodiesterase, EC 3.1.4.46
   Glycerophosphoglycerol_C6H14O8P + H2O_H2O => Glycerol_C3H8O3 + Glycerol 3 phosphate + H_H  (cytosol)
   Genes: PF14_0060

29. glycerophosphodiester_phosphodiesterase, EC 3.1.4.46
   Glycerophosphoglycerol_C6H14O8P + H2O_H2O => Glycerol_C3H8O3 + Glycerol 3 phosphate + H_H  (cytosol)
   Genes: PF14_0060

30. lysophospholipase, EC 3.1.1.5
   2 Acyl sn glycero 3 phosphoglycerol n C140 + H2O_H2O => Glycerophosphoglycerol_C6H14O8P + H_H + tetradecanoate n C140  (cytosol)
   Genes: (PF07_0005) or (PF07_0040) or (PF10_0379) or (PF14_0017) or (PF14_0737) or (PF14_0738)

31. lysophospholipase, EC 3.1.1.5
   2 Acyl sn glycero 3 phosphoglycerol n C141 + H2O_H2O => Glycerophosphoglycerol_C6H14O8P + H_H + tetradecenoate n C141  (cytosol)
   Genes: (PF07_0005) or (PF07_0040) or (PF10_0379) or (PF14_0017) or (PF14_0737) or (PF14_0738)

32. lysophospholipase, EC 3.1.1.5
   2 Acyl sn glycero 3 phosphoglycerol n C160 + H2O_H2O => Glycerophosphoglycerol_C6H14O8P + H_H + Hexadecanoate n C160  (cytosol)
   Genes: (PF07_0005) or (PF07_0040) or (PF10_0379) or (PF14_0017) or (PF14_0737) or (PF14_0738)

33. lysophospholipase, EC 3.1.1.5
   2 Acyl sn glycero 3 phosphoglycerol n C161 + H2O_H2O => Glycerophosphoglycerol_C6H14O8P + H_H + Hexadecenoate n C161  (cytosol)
   Genes: (PF07_0005) or (PF07_0040) or (PF10_0379) or (PF14_0017) or (PF14_0737) or (PF14_0738)

34. lysophospholipase, EC 3.1.1.5
   2 Acyl sn glycero 3 phosphoglycerol n C180 + H2O_H2O => Glycerophosphoglycerol_C6H14O8P + H_H + octadecanoate n C180  (cytosol)
   Genes: (PF07_0005) or (PF07_0040) or (PF10_0379) or (PF14_0017) or (PF14_0737) or (PF14_0738)

35. lysophospholipase, EC 3.1.1.5
   2 Acyl sn glycero 3 phosphoglycerol n C181 + H2O_H2O => Glycerophosphoglycerol_C6H14O8P + H_H + octadecenoate n C181  (cytosol)
   Genes: (PF07_0005) or (PF07_0040) or (PF10_0379) or (PF14_0017) or (PF14_0737) or (PF14_0738)

36. phospholipase_C, EC 3.1.4.3
   H2O_H2O + phosphatidylinositol => diacylglycerol + H_H + 1D myo Inositol 1 phosphate  (cytosol)
   Genes: PF10_0132

37. phospholipase_A2, EC 3.1.1.4
   H2O_H2O + 1 2 didodecanoyl sn glycerol 3 phosphate => 1 dodecanoyl sn glycerol 3 phosphate + Dodecanoate n C120 + H_H  (cytosol)
   Genes: PFB0410c

38. lysophospholipase, EC 3.1.1.5
   1 dodecanoyl sn glycerol 3 phosphate + H2O_H2O => Dodecanoate n C120 + Glycerol 3 phosphate + H_H  (cytosol)
   Genes: (PF07_0005) or (PF07_0040) or (PF10_0379) or (PF14_0017) or (PF14_0737) or (PF14_0738)

39. phospholipase_A2, EC 3.1.1.4
   H2O_H2O + 1 2 ditetradecanoyl sn glycerol 3 phosphate => 1 tetradecanoyl sn glycerol 3 phosphate + H_H + tetradecanoate n C140  (cytosol)
   Genes: PFB0410c

40. lysophospholipase, EC 3.1.1.5
   1 tetradecanoyl sn glycerol 3 phosphate + H2O_H2O => Glycerol 3 phosphate + H_H + tetradecanoate n C140  (cytosol)
   Genes: (PF07_0005) or (PF07_0040) or (PF10_0379) or (PF14_0017) or (PF14_0737) or (PF14_0738)

41. phospholipase_A2, EC 3.1.1.4
   H2O_H2O + 1 2 ditetradec 7 enoyl sn glycerol 3 phosphate => 1 tetradec 7 enoyl sn glycerol 3 phosphate + H_H + tetradecenoate n C141  (cytosol)
   Genes: PFB0410c

42. lysophospholipase, EC 3.1.1.5
   1 tetradec 7 enoyl sn glycerol 3 phosphate + H2O_H2O => Glycerol 3 phosphate + H_H + tetradecenoate n C141  (cytosol)
   Genes: (PF07_0005) or (PF07_0040) or (PF10_0379) or (PF14_0017) or (PF14_0737) or (PF14_0738)

43. phospholipase_A2, EC 3.1.1.4
   H2O_H2O + 1 2 dihexadecanoyl sn glycerol 3 phosphate => 1 hexadecanoyl sn glycerol 3 phosphate + H_H + Hexadecanoate n C160  (cytosol)
   Genes: PFB0410c

44. lysophospholipase, EC 3.1.1.5
   1 hexadecanoyl sn glycerol 3 phosphate + H2O_H2O => Glycerol 3 phosphate + H_H + Hexadecanoate n C160  (cytosol)
   Genes: (PF07_0005) or (PF07_0040) or (PF10_0379) or (PF14_0017) or (PF14_0737) or (PF14_0738)

45. phospholipase_A2, EC 3.1.1.4
   H2O_H2O + 1 2 dihexadec 9 enoyl sn glycerol 3 phosphate => 1 hexadec 9 enoyl sn glycerol 3 phosphate + H_H + Hexadecenoate n C161  (cytosol)
   Genes: PFB0410c

46. lysophospholipase, EC 3.1.1.5
   1 hexadec 9 enoyl sn glycerol 3 phosphate + H2O_H2O => Glycerol 3 phosphate + H_H + Hexadecenoate n C161  (cytosol)
   Genes: (PF07_0005) or (PF07_0040) or (PF10_0379) or (PF14_0017) or (PF14_0737) or (PF14_0738)

47. phospholipase_A2, EC 3.1.1.4
   H2O_H2O + 1 2 dioctadecanoyl sn glycerol 3 phosphate => 1 octadecanoyl sn glycerol 3 phosphate + H_H + octadecanoate n C180  (cytosol)
   Genes: PFB0410c

48. lysophospholipase, EC 3.1.1.5
   1 octadecanoyl sn glycerol 3 phosphate + H2O_H2O => Glycerol 3 phosphate + H_H + octadecanoate n C180  (cytosol)
   Genes: (PF07_0005) or (PF07_0040) or (PF10_0379) or (PF14_0017) or (PF14_0737) or (PF14_0738)

49. phospholipase_A2, EC 3.1.1.4
   H2O_H2O + 1 2 dioctadec 11 enoyl sn glycerol 3 phosphate => 1 octadec 11 enoyl sn glycerol 3 phosphate + H_H + octadecenoate n C181  (cytosol)
   Genes: PFB0410c

50. lysophospholipase, EC 3.1.1.5
   1 octadec 11 enoyl sn glycerol 3 phosphate + H2O_H2O => Glycerol 3 phosphate + H_H + octadecenoate n C181  (cytosol)
   Genes: (PF07_0005) or (PF07_0040) or (PF10_0379) or (PF14_0017) or (PF14_0737) or (PF14_0738)

51. phospholipase_A2, EC 3.1.1.4
   H2O_H2O + phosphatidylethanolamine didodecanoyl n C120 => 1 Acyl sn glycero 3 phosphoethanolamine n C120 + Dodecanoate n C120 + H_H  (cytosol)
   Genes: PFB0410c

52. lysophospholipase, EC 3.1.1.5
   1 Acyl sn glycero 3 phosphoethanolamine n C120 + H2O_H2O => Dodecanoate n C120 + sn Glycero 3 phosphoethanolamine + H_H  (cytosol)
   Genes: (PF07_0005) or (PF07_0040) or (PF10_0379) or (PF14_0017) or (PF14_0737) or (PF14_0738)

53. phospholipase_A2, EC 3.1.1.4
   H2O_H2O + phosphatidylethanolamine ditetradecanoyl n C140 => 1 Acyl sn glycero 3 phosphoethanolamine n C140 + H_H + tetradecanoate n C140  (cytosol)
   Genes: PFB0410c

54. lysophospholipase, EC 3.1.1.5
   1 Acyl sn glycero 3 phosphoethanolamine n C140 + H2O_H2O => sn Glycero 3 phosphoethanolamine + H_H + tetradecanoate n C140  (cytosol)
   Genes: (PF07_0005) or (PF07_0040) or (PF10_0379) or (PF14_0017) or (PF14_0737) or (PF14_0738)

55. phospholipase_A2, EC 3.1.1.4
   H2O_H2O + phosphatidylethanolamine ditetradec 7 enoyl n C141 => 1 Acyl sn glycero 3 phosphoethanolamine n C141 + H_H + tetradecenoate n C141  (cytosol)
   Genes: PFB0410c

56. lysophospholipase, EC 3.1.1.5
   1 Acyl sn glycero 3 phosphoethanolamine n C141 + H2O_H2O => sn Glycero 3 phosphoethanolamine + H_H + tetradecenoate n C141  (cytosol)
   Genes: (PF07_0005) or (PF07_0040) or (PF10_0379) or (PF14_0017) or (PF14_0737) or (PF14_0738)

57. phospholipase_A2, EC 3.1.1.4
   H2O_H2O + phosphatidylethanolamine dihexadecanoyl n C160 => 1 Acyl sn glycero 3 phosphoethanolamine n C160 + H_H + Hexadecanoate n C160  (cytosol)
   Genes: PFB0410c

58. lysophospholipase, EC 3.1.1.5
   1 Acyl sn glycero 3 phosphoethanolamine n C160 + H2O_H2O => sn Glycero 3 phosphoethanolamine + H_H + Hexadecanoate n C160  (cytosol)
   Genes: (PF07_0005) or (PF07_0040) or (PF10_0379) or (PF14_0017) or (PF14_0737) or (PF14_0738)

59. phospholipase_A2, EC 3.1.1.4
   H2O_H2O + phosphatidylethanolamine dihexadec 9enoyl n C161 => 1 Acyl sn glycero 3 phosphoethanolamine n C161 + H_H + Hexadecenoate n C161  (cytosol)
   Genes: PFB0410c

60. lysophospholipase, EC 3.1.1.5
   1 Acyl sn glycero 3 phosphoethanolamine n C161 + H2O_H2O => sn Glycero 3 phosphoethanolamine + H_H + Hexadecenoate n C161  (cytosol)
   Genes: (PF07_0005) or (PF07_0040) or (PF10_0379) or (PF14_0017) or (PF14_0737) or (PF14_0738)

61. phospholipase_A2, EC 3.1.1.4
   H2O_H2O + phosphatidylethanolamine dioctadecanoyl n C180 => 1 Acyl sn glycero 3 phosphoethanolamine n C180 + H_H + octadecanoate n C180  (cytosol)
   Genes: PFB0410c

62. lysophospholipase, EC 3.1.1.5
   1 Acyl sn glycero 3 phosphoethanolamine n C180 + H2O_H2O => sn Glycero 3 phosphoethanolamine + H_H + octadecanoate n C180  (cytosol)
   Genes: (PF07_0005) or (PF07_0040) or (PF10_0379) or (PF14_0017) or (PF14_0737) or (PF14_0738)

63. phospholipase_A2, EC 3.1.1.4
   H2O_H2O + phosphatidylethanolamine dioctadec 11 enoyl n C181 => 1 Acyl sn glycero 3 phosphoethanolamine n C181 + H_H + octadecenoate n C181  (cytosol)
   Genes: PFB0410c

64. lysophospholipase, EC 3.1.1.5
   1 Acyl sn glycero 3 phosphoethanolamine n C181 + H2O_H2O => sn Glycero 3 phosphoethanolamine + H_H + octadecenoate n C181  (cytosol)
   Genes: (PF07_0005) or (PF07_0040) or (PF10_0379) or (PF14_0017) or (PF14_0737) or (PF14_0738)

65. phospholipase_A2, EC 3.1.1.4
   H2O_H2O + Phosphatidylglycerol didodecanoyl n C120 => 1 Acyl sn glycero 3 phosphoglycerol n C120 + Dodecanoate n C120 + H_H  (cytosol)
   Genes: PFB0410c

66. lysophospholipase, EC 3.1.1.5
   1 Acyl sn glycero 3 phosphoglycerol n C120 + H2O_H2O => Dodecanoate n C120 + Glycerophosphoglycerol_C6H14O8P + H_H  (cytosol)
   Genes: (PF07_0005) or (PF07_0040) or (PF10_0379) or (PF14_0017) or (PF14_0737) or (PF14_0738)

67. phospholipase_A2, EC 3.1.1.4
   H2O_H2O + Phosphatidylglycerol ditetradecanoyl n C140 => 1 Acyl sn glycero 3 phosphoglycerol n C140 + H_H + tetradecanoate n C140  (cytosol)
   Genes: PFB0410c

68. lysophospholipase, EC 3.1.1.5
   1 Acyl sn glycero 3 phosphoglycerol n C140 + H2O_H2O => Glycerophosphoglycerol_C6H14O8P + H_H + tetradecanoate n C140  (cytosol)
   Genes: (PF07_0005) or (PF07_0040) or (PF10_0379) or (PF14_0017) or (PF14_0737) or (PF14_0738)

69. phospholipase_A2, EC 3.1.1.4
   H2O_H2O + Phosphatidylglycerol ditetradec 7 enoyl n C141 => 1 Acyl sn glycero 3 phosphoglycerol n C141 + H_H + tetradecenoate n C141  (cytosol)
   Genes: PFB0410c

70. lysophospholipase, EC 3.1.1.5
   1 Acyl sn glycero 3 phosphoglycerol n C141 + H2O_H2O => Glycerophosphoglycerol_C6H14O8P + H_H + tetradecenoate n C141  (cytosol)
   Genes: (PF07_0005) or (PF07_0040) or (PF10_0379) or (PF14_0017) or (PF14_0737) or (PF14_0738)

71. phospholipase_A2, EC 3.1.1.4
   H2O_H2O + Phosphatidylglycerol dihexadecanoyl n C160 => 1 Acyl sn glycero 3 phosphoglycerol n C160 + H_H + Hexadecanoate n C160  (cytosol)
   Genes: PFB0410c

72. lysophospholipase, EC 3.1.1.5
   1 Acyl sn glycero 3 phosphoglycerol n C160 + H2O_H2O => Glycerophosphoglycerol_C6H14O8P + H_H + Hexadecanoate n C160  (cytosol)
   Genes: (PF07_0005) or (PF07_0040) or (PF10_0379) or (PF14_0017) or (PF14_0737) or (PF14_0738)

73. phospholipase_A2, EC 3.1.1.4
   H2O_H2O + Phosphatidylglycerol dihexadec 9 enoyl n C161 => 1 Acyl sn glycero 3 phosphoglycerol n C161 + H_H + Hexadecenoate n C161  (cytosol)
   Genes: PFB0410c

74. lysophospholipase, EC 3.1.1.5
   1 Acyl sn glycero 3 phosphoglycerol n C161 + H2O_H2O => Glycerophosphoglycerol_C6H14O8P + H_H + Hexadecenoate n C161  (cytosol)
   Genes: (PF07_0005) or (PF07_0040) or (PF10_0379) or (PF14_0017) or (PF14_0737) or (PF14_0738)

75. phospholipase_A2, EC 3.1.1.4
   H2O_H2O + Phosphatidylglycerol dioctadecanoyl n C180 => 1 Acyl sn glycero 3 phosphoglycerol n C180 + H_H + octadecanoate n C180  (cytosol)
   Genes: PFB0410c

76. lysophospholipase, EC 3.1.1.5
   1 Acyl sn glycero 3 phosphoglycerol n C180 + H2O_H2O => Glycerophosphoglycerol_C6H14O8P + H_H + octadecanoate n C180  (cytosol)
   Genes: (PF07_0005) or (PF07_0040) or (PF10_0379) or (PF14_0017) or (PF14_0737) or (PF14_0738)

77. phospholipase_A2, EC 3.1.1.4
   H2O_H2O + Phosphatidylglycerol dioctadec 11 enoyl n C181 => 1 Acyl sn glycero 3 phosphoglycerol n C181 + H_H + octadecenoate n C181  (cytosol)
   Genes: PFB0410c

78. lysophospholipase, EC 3.1.1.5
   1 Acyl sn glycero 3 phosphoglycerol n C181 + H2O_H2O => Glycerophosphoglycerol_C6H14O8P + H_H + octadecenoate n C181  (cytosol)
   Genes: (PF07_0005) or (PF07_0040) or (PF10_0379) or (PF14_0017) or (PF14_0737) or (PF14_0738)

79. lysophospholipase, EC 3.1.1.5
   2 Acyl sn glycero 3 phosphoethanolamine n C120 + Phosphatidylglycerol didodecanoyl n C120 => acyl phosphatidylglycerol n C120 + sn Glycero 3 phosphoethanolamine  (cytosol)
   Genes: (PF07_0005) or (PF07_0040) or (PF10_0379) or (PF14_0017) or (PF14_0737) or (PF14_0738)

80. lysophospholipase, EC 3.1.1.5
   2 Acyl sn glycero 3 phosphoethanolamine n C140 + Phosphatidylglycerol ditetradecanoyl n C140 => acyl phosphatidylglycerol n C140 + sn Glycero 3 phosphoethanolamine  (cytosol)
   Genes: (PF07_0005) or (PF07_0040) or (PF10_0379) or (PF14_0017) or (PF14_0737) or (PF14_0738)

81. lysophospholipase, EC 3.1.1.5
   2 Acyl sn glycero 3 phosphoethanolamine n C141 + Phosphatidylglycerol ditetradec 7 enoyl n C141 => acyl phosphatidylglycerol n C141 + sn Glycero 3 phosphoethanolamine  (cytosol)
   Genes: (PF07_0005) or (PF07_0040) or (PF10_0379) or (PF14_0017) or (PF14_0737) or (PF14_0738)

82. lysophospholipase, EC 3.1.1.5
   2 Acyl sn glycero 3 phosphoethanolamine n C160 + Phosphatidylglycerol dihexadecanoyl n C160 => acyl phosphatidylglycerol n C160 + sn Glycero 3 phosphoethanolamine  (cytosol)
   Genes: (PF07_0005) or (PF07_0040) or (PF10_0379) or (PF14_0017) or (PF14_0737) or (PF14_0738)

83. lysophospholipase, EC 3.1.1.5
   2 Acyl sn glycero 3 phosphoethanolamine n C161 + Phosphatidylglycerol dihexadec 9 enoyl n C161 => acyl phosphatidylglycerol n C161 + sn Glycero 3 phosphoethanolamine  (cytosol)
   Genes: (PF07_0005) or (PF07_0040) or (PF10_0379) or (PF14_0017) or (PF14_0737) or (PF14_0738)

84. lysophospholipase, EC 3.1.1.5
   2 Acyl sn glycero 3 phosphoethanolamine n C180 + Phosphatidylglycerol dioctadecanoyl n C180 => acyl phosphatidylglycerol n C180 + sn Glycero 3 phosphoethanolamine  (cytosol)
   Genes: (PF07_0005) or (PF07_0040) or (PF10_0379) or (PF14_0017) or (PF14_0737) or (PF14_0738)

85. lysophospholipase, EC 3.1.1.5
   2 Acyl sn glycero 3 phosphoethanolamine n C181 + Phosphatidylglycerol dioctadec 11 enoyl n C181 => acyl phosphatidylglycerol n C181 + sn Glycero 3 phosphoethanolamine  (cytosol)
   Genes: (PF07_0005) or (PF07_0040) or (PF10_0379) or (PF14_0017) or (PF14_0737) or (PF14_0738)

86. lysophospholipase, EC 3.1.1.5
   2 Acyl sn glycero 3 phosphoglycerol n C120 + Phosphatidylglycerol didodecanoyl n C120 => acyl phosphatidylglycerol n C120 + Glycerophosphoglycerol_C6H14O8P  (cytosol)
   Genes: (PF07_0005) or (PF07_0040) or (PF10_0379) or (PF14_0017) or (PF14_0737) or (PF14_0738)

87. lysophospholipase, EC 3.1.1.5
   2 Acyl sn glycero 3 phosphoglycerol n C140 + Phosphatidylglycerol ditetradecanoyl n C140 => acyl phosphatidylglycerol n C140 + Glycerophosphoglycerol_C6H14O8P  (cytosol)
   Genes: (PF07_0005) or (PF07_0040) or (PF10_0379) or (PF14_0017) or (PF14_0737) or (PF14_0738)

88. lysophospholipase, EC 3.1.1.5
   2 Acyl sn glycero 3 phosphoglycerol n C141 + Phosphatidylglycerol ditetradec 7 enoyl n C141 => acyl phosphatidylglycerol n C141 + Glycerophosphoglycerol_C6H14O8P  (cytosol)
   Genes: (PF07_0005) or (PF07_0040) or (PF10_0379) or (PF14_0017) or (PF14_0737) or (PF14_0738)

89. lysophospholipase, EC 3.1.1.5
   2 Acyl sn glycero 3 phosphoglycerol n C160 + Phosphatidylglycerol dihexadecanoyl n C160 => acyl phosphatidylglycerol n C160 + Glycerophosphoglycerol_C6H14O8P  (cytosol)
   Genes: (PF07_0005) or (PF07_0040) or (PF10_0379) or (PF14_0017) or (PF14_0737) or (PF14_0738)

90. lysophospholipase, EC 3.1.1.5
   2 Acyl sn glycero 3 phosphoglycerol n C161 + Phosphatidylglycerol dihexadec 9 enoyl n C161 => acyl phosphatidylglycerol n C161 + Glycerophosphoglycerol_C6H14O8P  (cytosol)
   Genes: (PF07_0005) or (PF07_0040) or (PF10_0379) or (PF14_0017) or (PF14_0737) or (PF14_0738)

91. lysophospholipase, EC 3.1.1.5
   2 Acyl sn glycero 3 phosphoglycerol n C180 + Phosphatidylglycerol dioctadecanoyl n C180 => acyl phosphatidylglycerol n C180 + Glycerophosphoglycerol_C6H14O8P  (cytosol)
   Genes: (PF07_0005) or (PF07_0040) or (PF10_0379) or (PF14_0017) or (PF14_0737) or (PF14_0738)